# Selinexor Drug Metabolism (SMP0130780, PW132448)

Organism: Homo sapiens
Category: Metabolite Pathway / Metabolic

## Proteins
Solute carrier organic anion transporter family member 1B1 (SLCO1B1, Q9Y6L6)

## Compounds and other labels in the diagram
Liver

## Summary
Selinexor is a drug that is not metabolized by the human body as determined by current research and biotransformer analysis. Selinexor passes through the liver and is then excreted from the body mainly through the kidney.

## References
PMID 29126136, PMID 10358072, PMID 10601278, PMID 10644574